arachidonate 12-lipoxygenase
EC 1.13.11.31
Class: Oxidoreductases > Acting on single donors with incorporation of molecular oxygen (oxygenases) > With incorporation of two atoms of oxygen
Systematic name: arachidonate:oxygen 12-oxidoreductase
Also called: Delta12-lipoxygenase; 12-lipoxygenase; 12Delta-lipoxygenase; C-12 lipoxygenase; 12S-lipoxygenase; leukotriene A4 synthase; LTA4 synthase

Reaction:
arachidonate + O2 = (5Z,8Z,10E,14Z)-(12S)-12-hydroperoxyicosa-5,8,10,14-tetraenoate

Reactions in KEGG:
Arachidonate + Oxygen <=> 12(S)-HPETE (R01596)

Substrates:
arachidonate; O2

Products:
(5Z,8Z,10E,14Z)-(12S)-12-hydroperoxyicosa-5,8,10,14-tetraenoate

Pathways:
Arachidonic acid metabolism (map00590)

Comment:
The product is rapidly reduced to the corresponding 12S-hydroxy compound.

Orthologs:
arachidonate 12-lipoxygenase (ALOX12, K00458): human ALOX12

History:
EC 1.13.11.31 created 1983

References:
Hamberg M and Samuelsson B. Prostaglandin endoperoxides. Novel transformations of arachidonic acid in human platelets. Proc Natl Acad Sci U S A 71:3400-4 (1974) PMID:4215079
Nugteren DH. Arachidonate lipoxygenase in blood platelets. Biochim Biophys Acta 380:299-307 (1975) PMID:804329
Wallach DP and Brown VR. A novel preparation of human platelet lipoxygenase. Characteristics and inhibition by a variety of phenyl hydrazones and comparisons with other lipoxygenases. Biochim Biophys Acta 663:361-72 (1981) PMID:6783111
